Cephamycin C biosynthesis: steps and enzymes across species

Class: Antibiotic biosynthesis. Curated in 2 organisms.

Members:
- 3'-hydroxymethylcephem-O-carbamoyltransferase (EC 2.1.3.-), 2 proteins
- L-lysine-epsilon aminotransferase (EC 2.6.1.36), 2 proteins: L-lysine + 2-oxoglutarate = (S)-2-amino-6-oxohexanoate + L-glutamate
